Compound: Alangiside
KEGG compound C09330

Properties
- Formula: C25H31NO10
- Exact mass: 505.1948
- Mol weight: 505.51

Reactions
- Demethylalangiside <=> Alangiside (R05888)

Pathways
- Isoquinoline alkaloid biosynthesis (map00950)

Classification
- Phytochemical compounds > Alkaloids > Alkaloids derived from tyrosine > Isoquinoline alkaloids
- Glycosides > O-glycosides > Glycoalkaloid

Cross-references
- CAS: 34482-51-4
- PubChem: 11521
- ChEBI: 2538
- KNApSAcK: C00001798
- J-GLOBAL: J38.519K
